One subsystem of Recon3D flux-consistent model, a genome-scale metabolic model of Homo sapiens, version 3.01: 2 reactions.

1. Benzoyl Coenzyme A Formation
   CoA + ATP + Benzoate -> AMP + Diphosphate + Benzoyl Coenzyme A  (mitochondrion)
   Evidence: PMID 20849615, 23342949
   Note: AH: Hippurate biosynthesis from benzoic acid via benzoyl-CoA takes place in the mitochondrial of the liver and the renal cortex. Hippurate is a common mammalian-microbial co-metabolite.

2. Hippurate (Benzoylglycinate) Formation
   Glycine + Benzoyl Coenzyme A -> H+ + CoA + N-Benzoylglycinate  (mitochondrion)
   Evidence: PMID 20849615, 23342949
   Note: AH: Hippurate biosynthesis from benzoic acid via benzoyl-CoA takes place in the mitochondrial of the liver and the renal cortex. Hippurate is a common mammalian-microbial co-metabolite.

Subsystem: Hippurate metabolism